ArgR regulon
Chlorobaculum parvum NCIB 8327, RegPrecise 3

Biological process: Arginine biosynthesis
Effector: Arginine
Regulator family: ArgR
Regulator locus tag: Cpar_0987
Regulog: ArgR - Chlorobiales
Regulator type: Transcription factor
Regulation mode: repressor (activator)
Size: 7 genes in 1 operons
Method: comparative genomics reconstruction; positions are relative to the first gene's start codon

Regulated operons:
- argC-argJ-argB-argF-argR-argG-argH. Site: TGAATATTTATTCA at -39 (score 5.5). Genes: argC (Cpar_0991): N-acetyl-gamma-glutamyl-phosphate reductase (EC 1.2.1.38); argJ (Cpar_0990): Glutamate N-acetyltransferase (EC 2.3.1.35) / N-acetylglutamate synthase (EC 2.3.1.1); argB (Cpar_0989): Acetylglutamate kinase (EC 2.7.2.8); argF (Cpar_0988): Ornithine carbamoyltransferase (EC 2.1.3.3); argR (Cpar_0987): Arginine metabolism transcriptional regulator ArgR, ArgR family; argG (Cpar_0986): Argininosuccinate synthase (EC 6.3.4.5); argH (Cpar_0985): Argininosuccinate lyase (EC 4.3.2.1).
